Pathway figure: Citrus flavonoid naringenin confers protection in a murine endotoxaemia model through AMPK-ATF3-dependent negative regulation of the TLR4 signalling pathway
Paper: The citrus flavonoid naringenin confers protection in a murine endotoxaemia model through AMPK-ATF3-dependent negative regulation of the TLR4 signalling pathway. Xin Liu, et al. Sci Rep. 2016;6:39735. PMC5177915, F8
Automatic matches of the figure's words to Homo sapiens gene names (unchecked): TLR4, CKB, TF, ATF3

Caption: . A schematic diagram describing the anti-inflammatory action of naringenin through AMPK-dependent upregulation of ATF3.
